TGFB1: innate immunity interactions
Curated in InnateDB. Organism: Homo sapiens.

A2M interacts with TGFB1 (physical association). comigration in non denaturing gel electrophoresis, PMID 9780213
Complex of 3 interactors (physical association). anti bait coimmunoprecipitation, PMID 15034927
Complex of 6 interactors (physical association). cross-linking study, chondrocyte, PMID 18333754
EGR1 interacts with TGFB1 (physical association; TGFB1 dna). chromatin immunoprecipitation assay, lymphocyte, chronic myeloid leukemia cell line, PMID 20690147
ELAVL1 interacts with TGFB1 (physical association; TGFB1 rna). anti bait coimmunoprecipitation, eosinophilic myeloblast, peripheral blood, PMID 18188456
EP300 interacts with TGFB1 (physical association; TGFB1 dna). chromatin immunoprecipitation assays, T cell, T-lymphocyte cell line, PMID 15286281
EXOSC9 interacts with TGFB1 (physical association; TGFB1 rna). anti bait coimmunoprecipitation, eosinophilic myeloblast, peripheral blood, PMID 18188456
HNRNPD interacts with TGFB1 (physical association; TGFB1 rna). anti bait coimmunoprecipitation, eosinophilic myeloblast, peripheral blood, PMID 18188456
LRRC23 interacts with TGFB1 (physical association). anti bait coimmunoprecipitation, induced T-regulatory cell, peripheral blood, PMID 19651619
TGFB1 interacts with AR (transcriptional regulation; TGFB1 dna). chromatin immunoprecipitation assays, epithelial cell, prostate cancer cell line, PMID 18651839
TGFB1 interacts with ENG (physical association). competition binding, monocyte, histiocytic lymphoma cell, PMID 8655583; affinity chromatography technology, PMID 1326540
TGFB1 interacts with Smad7 (physical association). anti tag coimmunoprecipitation, kidney cell line, PMID 15946939
TGFB1 interacts with TIA1 (physical association; TGFB1 rna). anti bait coimmunoprecipitation, eosinophilic myeloblast, peripheral blood, PMID 18188456
TGFBR2 interacts with TGFB1 (physical association). two hybrid, PMID 18382895; pull down, PMID 18382895; surface plasmon resonance, PMID 20860622; affinity chromatography technology, PMID 11157754; affinity chromatography technology, PMID 8242742